# Colon cancer cells
Organism: Homo sapiens
Source: Exocarta, tissue

Members (15):
- AGO2, CD63, CD81, CD9, CEACAM5, DNAJB8, DPEP1, EGFR, EPCAM, FLOT1, GPA33, HSPA13, NT5E, SDCBP, TSG101